# NFKB1-RELA complex

Organism: Homo sapiens

## Subunits
Nuclear factor NF-kappa-B p105 subunit (NFKB1, UniProt P19838). NF-kappa-B is a pleiotropic transcription factor present in almost all cell types and is the endpoint of a series of signal transduction events that are initiated by a vast array of stimuli related to many biological processes such as inflammation, immunity, differentiation, cell growth, tumorigenesis and apoptosis. NF-kappa-B is a homo- or heterodimeric complex formed by the Rel-like domain-containing proteins RELA/p65, RELB, NFKB1/p105, NFKB1/p50, REL and NFKB2/p52 and the heterodimeric p65-p50 complex appears to be most abundant one. The dimers bind at kappa-B sites in the DNA of their target genes and the individual dimers have distinct preferences for different kappa-B sites that they can bind with distinguishable affinity and specificity. Different dimer combinations act as transcriptional activators or repressors, respectively. NF-kappa-B is controlled by various mechanisms of post-translational modification and subcellular compartmentalization as well as by interactions with other cofactors or corepressors. NF-kappa-B complexes are held in the cytoplasm in an inactive state complexed with members of the NF-kappa-B inhibitor (I-kappa-B) family. In a conventional activation pathway, I-kappa-B is phosphorylated by I-kappa-B kinases (IKKs) in response to different activators, subsequently degraded thus liberating the active NF-kappa-B complex which translocates to the nucleus. NF-kappa-B heterodimeric p65-p50 and RelB-p50 complexes are transcriptional activators. The NF-kappa-B p50-p50 homodimer is a transcriptional repressor, but can act as a transcriptional activator when associated with BCL3. NFKB1 appears to have dual functions such as cytoplasmic retention of attached NF-kappa-B proteins by p105 and generation of p50 by a cotranslational processing. The proteasome-mediated process ensures the production of both p50 and p105 and preserves their independent function, although processing of NFKB1/p105 also appears to occur post-translationally. p50 binds to the kappa-B consensus sequence 5'-GGRNNYYCC-3', located in the enhancer region of genes involved in immune response and acute phase reactions. In a complex with MAP3K8, NFKB1/p105 represses MAP3K8-induced MAPK signaling; active MAP3K8 is released by proteasome-dependent degradation of NFKB1/p105.
Transcription factor p65 (RELA, UniProt Q04206). NF-kappa-B is a pleiotropic transcription factor present in almost all cell types and is the endpoint of a series of signal transduction events that are initiated by a vast array of stimuli related to many biological processes such as inflammation, immunity, differentiation, cell growth, tumorigenesis and apoptosis. NF-kappa-B is a homo- or heterodimeric complex formed by the Rel-like domain-containing proteins RELA/p65, RELB, NFKB1/p105, NFKB1/p50, REL and NFKB2/p52 and the heterodimeric p65-p50 complex appears to be most abundant one. The dimers bind at kappa-B sites in the DNA of their target genes and the individual dimers have distinct preferences for different kappa-B sites that they can bind with distinguishable affinity and specificity. Different dimer combinations act as transcriptional activators or repressors, respectively. NF-kappa-B is controlled by various mechanisms of post-translational modification and subcellular compartmentalization as well as by interactions with other cofactors or corepressors. NF-kappa-B complexes are held in the cytoplasm in an inactive state complexed with members of the NF-kappa-B inhibitor (I-kappa-B) family. In a conventional activation pathway, I-kappa-B is phosphorylated by I-kappa-B kinases (IKKs) in response to different activators, subsequently degraded thus liberating the active NF-kappa-B complex which translocates to the nucleus. NF-kappa-B heterodimeric p65-p50 and p65-c-Rel complexes are transcriptional activators. The NF-kappa-B p65-p65 complex appears to be involved in invasin-mediated activation of IL-8 expression. The inhibitory effect of I-kappa-B upon NF-kappa-B the cytoplasm is exerted primarily through the interaction with p65. p65 shows a weak DNA-binding site which could contribute directly to DNA binding in the NF-kappa-B complex. Associates with chromatin at the NF-kappa-B promoter region via association with DDX1. Essential for cytokine gene expression in T-cells (PubMed:15790681).

## Reactions it takes part in
CHUK-IKBKB-IKBKG-phosphate complex => [NFKBIA with phsophate:NFKB1-RELA complex]
[NFKBIA with phsophate:NFKB1-RELA complex] => NFKBIA with phsophate + NFKB1-RELA complex